Pathway figure: Pathway for cytochrome (cyt) P450–catalyzed metabolic reactions
Paper: Metabolic Toxicity Screening Using Electrochemiluminescence Arrays Coupled with Enzyme-DNA Biocolloid Reactors and Liquid Chromatography–Mass Spectrometry. Eli G. Hvastkovs, et al. Annu Rev Anal Chem (Palo Alto Calif). ;5(1):79-105. PMC3399491, F2

Caption: Pathway for cytochrome (cyt) P450–catalyzed metabolic reactions. Initially, the ferric iron–heme (P-Fe) enzyme has water bound to the distal side (1) and binds substrate RH to eliminate the water (2). Substrate is bound in 2 above the iron heme in a hydrophobic pocket. Next, 2 is reduced to 3 by NADPH-dependent reductase to yield ferrous heme enzyme, which then binds dioxygen to form ferrous dioxygen or ferric superoxy complex (4) (31). This complex is reduced to P-Fe(III)-OOH via NADPH reductase to yield 5 and is then protonated to 6. P-Fe(III)-OOH (6) may also be generated by peroxide via the reversible peroxide shunt. Protonation of 6 and dioxygen cleavage lead to active heme-iron(IV)-oxo radical cation (7), which transfers oxygen to the bound substrate to yield the product ROH. Exposure of ferrous form 3 to carbon monoxide (CO) yields P-Fe(II)-CO complex 9, which absorbs 450-nm light, hence the name cyt P450 (28). Abbreviation: CPR, cytochrome 450 reductase.
